Hemgn mouse PMID:35297980
Organism: Mus musculus
Type: Gene Ontology causal activity model
Gene products: Hemgn

Activities:
1. activity of Hemgn [sequence similarity: PMID 35297980]
   is causally upstream of or within regulation of DNA binding [sequence similarity: PMID 35297980]

2. activity of Hemgn [mutant phenotype, sequence similarity: PMID 35297980]
   is causally upstream of or within positive regulation of transcription by RNA polymerase II [mutant phenotype, sequence similarity: PMID 35297980]

3. activity of Hemgn [sequence similarity: PMID 35297980]
   is causally upstream of or within chromatin looping [sequence similarity: PMID 35297980]

4. activity of Hemgn [sequence similarity: PMID 35297980]
   is causally upstream of or within hemoglobin biosynthetic process [sequence similarity: PMID 35297980]

5. activity of Hemgn [sequence similarity: PMID 35297980]
   is causally upstream of or within heme biosynthetic process [sequence similarity: PMID 35297980]

6. activity of Hemgn [sequence similarity: PMID 35297980]
   is causally upstream of or within erythrocyte differentiation [sequence similarity: PMID 35297980]

7. activity of Hemgn [sequence similarity: PMID 35297980]
   is causally upstream of or within erythrocyte maturation [sequence similarity: PMID 35297980]

8. activity of Hemgn [mutant phenotype, sequence similarity: PMID 35297980]
   is causally upstream of or within RNA polymerase II cis-regulatory region sequence-specific DNA binding [mutant phenotype, sequence similarity: PMID 35297980]

9. activity of Hemgn [sequence similarity: PMID 35297980]
   is causally upstream of or within establishment of protein localization [sequence similarity: PMID 35297980]

10. activity of Hemgn [sequence similarity: PMID 35297980]
   is causally upstream of or within nucleosome organization [sequence similarity: PMID 35297980]

11. activity of Hemgn [mutant phenotype: PMID 35297980]
   is causally upstream of or within chromatin organization [mutant phenotype: PMID 35297980]

12. activity of Hemgn [mutant phenotype: PMID 35297980]
   is causally upstream of or within step 13 (erythrocyte maturation) [mutant phenotype: PMID 35297980]

13. erythrocyte maturation
   happens during: embryo development [PMID 35297980]
   occurs in: liver [PMID 35297980]

14. activity of Hemgn [mutant phenotype: PMID 35297980]
   is causally upstream of or within step 15 (erythrocyte differentiation) [mutant phenotype: PMID 35297980]

15. erythrocyte differentiation
   happens during: embryo development [PMID 35297980]
   occurs in: liver [PMID 35297980]